SynGO synapse annotation of Olfm1
Organism: Mus musculus
Type: Gene Ontology causal activity model
Rationale: Olfm1 is a secreted glycoprotein that interacts with GluA2-containing AMPA receptors on synaptic membranes. Biochemical fractionation from adult mouse cortex and retina shows Olfm1 co-purifies with synaptic membrane fractions but not synaptic cytosol in both tissues (Figure 6A). Co-immunoprecipitation experiments from synaptic membranes purified from mouse cortex shows Olfm1 localizes to a protein complex containing Olfm2, GluA2 and PSD-95 (Figure 6D-F).. Experimental description: Subcellular fractionation, Western blot and immunoprecipitation: The cerebral cortex and retina (n= 5) were isolated from WT mice Mice information from methods section: All animals used in the experiments were managed according to the ARVO statement for the use of animals in ophthalmic and vision research. All experiments using animalswere approved by the NEI AnimalCare and Use Committee. Olfm1 mutant mice have been reported previously (Cheng et al., 2007;Nakaya et al., 2013). A mouse line in which the cre expression is under the control of regulatory sequences of the mouse zona pellucida 3 gene promoter (ZP3-cre) (Lewandoski et al., 1997)was obtained from the Jackson laboratory. Generation and characterization of Olfm2 KO mice Olfm2 KO (Olfm2-KO) mice were generated by deleting exons 2-6 of the Olfm2 gene. A BAC clone containing mouse Olfm2 locus was obtained from Geneservices (Cambridge, UK) and was used to construct a targeting vector in which exons 2-6 were replaced with the LacZ gene (β-galactosidase or β-gal).

Annotated activities:
1. activity of Olfm1 [cell fractionation, immunodetection assay, qualitative western immunoblotting: PMID 25218043]
   occurs in: extrinsic component of synaptic membrane (part of glutamatergic synapse (part of cerebral cortex)) [PMID 25218043]
2. activity of Olfm1 [cell fractionation, immunodetection assay, qualitative western immunoblotting: PMID 25218043]
   occurs in: extrinsic component of synaptic membrane (part of glutamatergic synapse (part of retina)) [PMID 25218043]

Gene products: Olfm1